MNXR121729: reaction in the MetaNetX namespace

Reaction: NADH + a dicarboxylate = an omega-oxo fatty acid + NAD(+) + H2O
Not balanced or not checked.
Compounds:
- NADH (MNXM10; chebi:57945), C21H27N7O14P2, charge -2, SMILES NC(=O)C1=CN([C@@H]2O[C@H](COP(=O)([O-])OP(=O)([O-])OC[C@H]3O[C@@H](N4C=NC5=C4N=CN=C5N)[C@H](O)[C@@H]3O)[C@@H](O)[C@H]2O)C=CC1
- a dicarboxylate (MNXM735802; chebi:28965), C2O4*, charge -2, SMILES O=C([O-])[*]C(=O)[O-]
- an omega-oxo fatty acid (MNXM12528; chebi:76309), C2HO3*, charge -1, SMILES O=C[*]C(=O)[O-]
- NAD(+) (MNXM8; chebi:57540), C21H26N7O14P2, charge -1, SMILES NC(=O)C1=CC=C[N+]([C@@H]2O[C@H](COP(=O)([O-])OP(=O)([O-])OC[C@H]3O[C@@H](N4C=NC5=C4N=CN=C5N)[C@H](O)[C@@H]3O)[C@@H](O)[C@H]2O)=C1
- H2O (WATER; mnx:WATER), H2O, charge 0, SMILES [H]O[H]
EC numbers: 1.2.1

The same reaction in each source database:
- MetaCyc RXN-4466: an omega-oxo fatty acid + H2O + NAD+ => an alpha,omega-dicarboxylate + NADH + 2 H+
- Rhea 39039: an omega-oxo fatty acid + NAD(+) + H2O = a dicarboxylate + NADH + 2 H(+)
- ModelSEED rxn44522: H2O + NAD + OMEGA-ALDEHYDE-FATTY-ACID = NADH + 2 H+ + Alpha-omega-dicarboxylates
